Organism: Homo sapiens
Source: CollecTRI2
Regulator class: candidate transcription cofactor
Content: signed links from curated resources and from text mining of abstracts (ExTRI2); counts in brackets are statements of an increase or a decrease

Activated targets (13):
- HMGA1 (high mobility group AT-hook 1): ExTRI2; PMID 33332531
- MCL1 (MCL1 apoptosis regulator, BCL2 family member): ExTRI2 (2 up, 0 down); PMID 20066738
- STAT3 (signal transducer and activator of transcription 3): ExTRI2; PMID 33332531
- FOS (Fos proto-oncogene, AP-1 transcription factor subunit): ExTRI2; PMID 25588078
- AKT1 (AKT serine/threonine kinase 1): ExTRI2 (2 up, 0 down); PMID 28731192, 36856210, 29667783
- CLDN1 (claudin 1): ExTRI2; PMID 26918356
- GSK3B (glycogen synthase kinase 3 beta): ExTRI2; PMID 26697860
- SNAI2 (snail family transcriptional repressor 2): ExTRI2; PMID 26918356
- CTNNB1 (catenin beta 1): ExTRI2; PMID 37781083
- VIM (vimentin): ExTRI2; PMID 26918356
- ATM (ATM serine/threonine kinase): ExTRI2; PMID 30209244, 36370958
- CASP9 (caspase 9): ExTRI2; PMID 18439902
- STMN1 (stathmin 1): ExTRI2 (2 up, 0 down); PMID 29667783

Repressed targets (17):
- DCK (deoxycytidine kinase): ExTRI2; PMID 21152064
- SPHK1 (sphingosine kinase 1): ExTRI2; PMID 23839903
- MTDH (metadherin): ExTRI2; PMID 36856210
- PTPA (protein phosphatase 2 phosphatase activator): ExTRI2 (1 up, 2 down); PMID 20558741, 15247276, 37509196, 8679524
- RAF1 (Raf-1 proto-oncogene, serine/threonine kinase): ExTRI2 (0 up, 2 down); PMID 16039954
- PPP2CA (protein phosphatase 2 catalytic subunit alpha): ExTRI2; PMID 23630944
- CDH1 (cadherin 1): ExTRI2 (0 up, 2 down); PMID 26918356, 37781083
- DCTN6 (dynactin subunit 6): ExTRI2 (1 up, 2 down); PMID 29667783
- IST1 (IST1 factor associated with ESCRT-III): ExTRI2; PMID 31223056
- HLA-G (major histocompatibility complex, class I, G): ExTRI2 (1 up, 1 down); PMID 11145122
- MAPK1 (mitogen-activated protein kinase 1): ExTRI2 (3 up, 2 down); PMID 37781083, 16039954
- MAP2K7 (mitogen-activated protein kinase kinase 7): ExTRI2 (0 up, 2 down); PMID 16039954, 15247276
- ESR1 (estrogen receptor 1): ExTRI2; PMID 16009334
- ELAVL1 (ELAV like RNA binding protein 1): ExTRI2; PMID 21152064
- VEGFA (vascular endothelial growth factor A): ExTRI2 (1 up, 1 down); PMID 16306087, 21152064
- PTGS2 (prostaglandin-endoperoxide synthase 2): ExTRI2; PMID 20558741
- SRI (sorcin): ExTRI2; PMID 35799174

Targets with no sign in the literature, given a positive sign by the database's default rules (6):
- CD83 (CD83 molecule): ExTRI2; PMID 17178712
- HMGB2 (high mobility group box 2): ExTRI2; PMID 12628186
- MAPK14 (mitogen-activated protein kinase 14): ExTRI2; PMID 28731192
- MAPRE1 (microtubule associated protein RP/EB family member 1): ExTRI2; PMID 15136563
- NEFL (neurofilament light chain): ExTRI2; PMID 19136565
- NME1 (NME/NM23 nucleoside diphosphate kinase 1): ExTRI2; PMID 37509196

Regulator: ANP32A (acidic nuclear phosphoprotein 32 family member A)
